Sri (MGI:MGI:98419)
GO-CAM causal activity model. Organism: Mus musculus.

Annotated activities:
- Sri acts causally upstream of or within calcium ion transport [physical interaction: PMID 16204356]
- Sri has protein binding; input Psen2 [physical interaction: PMID 16204356]
- Sri has protein binding; input Anxa7 [physical interaction: PMID 14644162]
Other statements:
- Sri (located in Z disc) [direct assay: PMID 16204356]
- Sri (located in intracellular anatomical structure (part of astrocyte)) [direct assay: PMID 14644162]
- Sri (located in plasma membrane (part of astrocyte)) [direct assay: PMID 14644162]
- Sri (located in vesicle (part of erythrocyte)) [direct assay: PMID 12925238]